Phosphatidylethanolamine Biosynthesis PE(9M5/11D5) (SMP0030395, PW031277)

Organism: Homo sapiens
Category: Metabolite Pathway / Metabolic

Description
Phosphatidylethanolamines (PE) are a class of phospholipids that incorporate a phosphoric acid headgroup into a diacylglycerol backbone. They are the second most abundant phospholipid in eukaryotic cell membranes, and contrary to phosphatidylcholine, it is concentrated with phosphatidylserine in the cell membrane's inner leaflet. In Homo sapiens, there exist two phosphatidylethanolamine biosynthesis pathways. In the visualization, all enzymes that are dark green in colour are membrane-localized. The first pathway synthesizes phosphatidylethanolamine from ethanolamine via the Kennedy pathway. First, the cytosol-localized enzyme choline/ethanolamine kinase catalyzes the conversion of choline into phosphocholine. Second, choline-phosphate cytidylyltransferase, localized to the endoplasmic reticulum membrane, catalyzes the conversion of phosphocholine to CDP-choline. Last, choline/ethanolaminephosphotransferase catalyzes phosphatidylcholine biosynthesis from CDP-choline. It requires either magnesium or manganese ions as cofactors. Phosphatidylethanolamine is also synthesized from phosphatidylserine at the mitochondrial inner membrane by phosphatidylserine decarboxylase. Phosphatidylserine, itself, is synthesized using a base-exchange reaction with phosphatidylcholine. This reaction is catalyzed by phosphatidylserine synthase which is located in the endoplasmic reticulum membrane.

Reactions and transport
1. L-Serine + PC(9M5/11D5) => Choline + PS(9M5/11D5); enzyme: Phosphatidylserine synthase 1 (PTDSS1); EC 2.7.8.-
2. PS(9M5/11D5) => PE(9M5/11D5) + Carbon dioxide; enzyme: Phosphatidylserine decarboxylase proenzyme (PISD)
3. Ethanolamine + Adenosine triphosphate => Adenosine diphosphate + Hydrogen Ion + O-Phosphoethanolamine; enzyme: Choline kinase alpha (CHKA); EC 2.7.1.82
4. Cytidine triphosphate + O-Phosphoethanolamine => CDP-Ethanolamine + Pyrophosphate; enzyme: Ethanolamine-phosphate cytidylyltransferase (PCYT2); EC 2.7.7.14
5. CDP-Ethanolamine + DG(9M5/11D5/0:0) => Cytidine monophosphate + PE(9M5/11D5); enzyme: Choline/ethanolaminephosphotransferase 1 (CEPT1)

Linked pathways
Phosphatidylcholine Biosynthesis via PC(9M5/11D5)

Proteins
Phosphatidylserine synthase 1 (PTDSS1, P48651); Phosphatidylserine decarboxylase proenzyme (PISD, Q9UG56); Ethanolamine-phosphate cytidylyltransferase (PCYT2, Q99447); Choline/ethanolaminephosphotransferase 1 (CEPT1, Q9Y6K0); Choline kinase alpha (CHKA, P35790)

Metabolites
Adenosine diphosphate; Adenosine triphosphate; CDP-Ethanolamine; Carbon dioxide; Choline; Cytidine monophosphate; Cytidine triphosphate; DG(9M5/11D5/0:0); Ethanolamine; Hydrogen Ion; L-Serine; O-Phosphoethanolamine; PC(9M5/11D5); PE(9M5/11D5); PS(9M5/11D5); Pyrophosphate

References
PMID 22791820, PMID 10893425, PMID 19915674, PMID 1618328, PMID 16554811, PMID 15489334, PMID 9083101, PMID 14702039